Ortholog: microRNA 373
KEGG ortholog K17000
Symbol: MIR373

## Pathways
* MicroRNAs in cancer (map05206)

## Functional classification
* KEGG Orthology (KO) > Brite Hierarchies > Protein families: signaling and cellular processes > Exosome
* KEGG Orthology (KO) > Brite Hierarchies > RNA family > Non-coding RNAs
* Exosome > Exosomal RNA > Exosomal RNA of ovarian cancer cells
* Exosome > Exosomal RNA > Exosomal RNA of hepatic cancer cells
* Non-coding RNAs > Other eukaryotic RNA > Micro RNA

## Genes in model organisms
* Homo sapiens (human): MIR373

## References
* Hoshino I and Matsubara H. MicroRNAs in cancer diagnosis and therapy: from bench to bedside. Surg Today 43:467-78 (2013) doi:10.1007/s00595-012-0392-5
